MNXR145168: Hydroxylamine reductase

Reaction: NADH (MNXM10) + 2 H(+) (MNXM1) + hydroxylamine (MNXM730229) = NH4(+) (MNXM729302) + NAD(+) (MNXM8) + H2O (WATER)
Mass and charge balanced.
Compounds:
- NADH (MNXM10; chebi:57945), C21H27N7O14P2, charge -2, SMILES NC(=O)C1=CN([C@@H]2O[C@H](COP(=O)([O-])OP(=O)([O-])OC[C@H]3O[C@@H](N4C=NC5=C4N=CN=C5N)[C@H](O)[C@@H]3O)[C@@H](O)[C@H]2O)C=CC1
- H(+) (MNXM1; mnx:PROTON), H, charge 1, SMILES [H+]
- hydroxylamine (MNXM730229; chebi:15429), H3NO, charge 0, SMILES [H]ON([H])[H]
- NH4(+) (MNXM729302; chebi:28938), H4N, charge 1, SMILES [H][N+]([H])([H])[H]
- NAD(+) (MNXM8; chebi:57540), C21H26N7O14P2, charge -1, SMILES NC(=O)C1=CC=C[N+]([C@@H]2O[C@H](COP(=O)([O-])OP(=O)([O-])OC[C@H]3O[C@@H](N4C=NC5=C4N=CN=C5N)[C@H](O)[C@@H]3O)[C@@H](O)[C@H]2O)=C1
- H2O (WATER; mnx:WATER), H2O, charge 0, SMILES [H]O[H]
EC numbers: 1.7.1.10 (hydroxylamine reductase (NADH)); 1.7.99.1 (hydroxylamine reductase)

The same reaction in each source database:
- BiGG HAMR (Hydroxylamine reductase): H2O H2O + Nicotinamide adenine dinucleotide + Ammonium = 2 H+ + Nicotinamide adenine dinucleotide - reduced + Hydroxylamine
- KEGG R00143 (ammonia:NAD+ oxidoreductase; NADH:hydroxylamine oxidoreductase): Ammonia + NAD+ + H2O <=> Hydroxylamine + NADH + H+
- MetaCyc HYDROXYLAMINE-REDUCTASE-NADH-RXN: ammonium + H2O + NAD+ <= 2 H+ + hydroxylamine + NADH
- Rhea 20581: NH4(+) + NAD(+) + H2O = hydroxylamine + NADH + 2 H(+)
- ModelSEED rxn00109 (ammonia:NAD+ oxidoreductase; Ammonia:(acceptor) oxidoreductase; Hydroxylamine reductase (NADH); N-hydroxy amine reductase; NADH-hydroxylamine reductase; NADH2:hydroxylamine oxidoreductase; NADH:hydroxylamine oxidoreductase; R00143; ammonium dehydrogenase; ammonium:NAD+ oxidoreductase; hydroxylamine reductase; hydroxylamine reductase (NADH); hydroxylamine reductase (NADH2)): H2O + NAD + NH3 = NADH + 2 H+ + Hydroxylamine
- ModelSEED rxn27936 (Hydroxylamine reductase (NADH); Ammonia:(acceptor) oxidoreductase; HYDROXYLAMINE-REDUCTASE-NADH-RXN.m; N-hydroxy amine reductase; NADH-hydroxylamine reductase; NADH2:hydroxylamine oxidoreductase; NADH:hydroxylamine oxidoreductase; ammonia:NAD+ oxidoreductase; ammonium dehydrogenase; ammonium:NAD+ oxidoreductase; hydroxylamine reductase; hydroxylamine reductase (NADH); hydroxylamine reductase (NADH2)): H2O + NAD + NH3 = NADH + 2 H+ + Hydroxylamine
- ModelSEED rxn47143: H2O + NAD + NH4+ = NADH + 2 H+ + Hydroxylamine
